C1b-C4a:N1a+*-*+O4a:C8y-C8y
KEGG reaction class RC00048 (atom-type changes at the reaction centre, the different atoms and the matched atoms)

Substrate-product pairs
- Pyridoxal phosphate / Pyridoxamine phosphate
- Pyridoxal / Pyridoxamine
- 4-Hydroxy-3-methoxy-benzaldehyde / Vanillylamine
- (5-Formylfuran-3-yl)methyl phosphate / [5-(Aminomethyl)furan-3-yl]methyl phosphate

Reactions
- Pyridoxamine phosphate + H2O + Oxygen <=> Pyridoxal phosphate + Ammonia + Hydrogen peroxide (R00277)
- Pyridoxamine phosphate + Pyruvate <=> Pyridoxal phosphate + D-Alanine (R01147)
- Pyridoxamine phosphate + 2-Oxoglutarate <=> Pyridoxal phosphate + D-Glutamate (R01580)
- Pyridoxamine + H2O + Oxygen <=> Pyridoxal + Ammonia + Hydrogen peroxide (R01710)
- Pyridoxamine + Pyruvate <=> Pyridoxal + L-Alanine (R01712)
- Pyridoxamine + Oxaloacetate <=> Pyridoxal + L-Aspartate (R01713)
- Pyridoxamine + 2-Oxoglutarate <=> Pyridoxal + D-Glutamate (R05839)
- (5-Formylfuran-3-yl)methyl phosphate + L-Alanine <=> [5-(Aminomethyl)furan-3-yl]methyl phosphate + Pyruvate (R11038)
- 4-Hydroxy-3-methoxy-benzaldehyde + L-Alanine <=> Vanillylamine + Pyruvate (R12622)

Pathways
- Methane metabolism (rn00680)
- Vitamin B6 metabolism (rn00750)
- Biosynthesis of various alkaloids (rn00996)
- Metabolic pathways (rn01100)
- Biosynthesis of secondary metabolites (rn01110)
- Microbial metabolism in diverse environments (rn01120)
- Biosynthesis of cofactors (rn01240)

Orthologs
- pyridoxamine 5'-phosphate oxidase [EC:1.4.3.5] (K00275)
- pyridoxamine---pyruvate transaminase [EC:2.6.1.30] (K18608)
- (5-formylfuran-3-yl)methyl phosphate transaminase [EC:2.6.1.108] (K19793)
- pyridoxal 5'-phosphate synthase / NAD(P)H-hydrate epimerase [EC:1.4.3.5 5.1.99.6] (K23998)
- vanillin aminotransferase [EC:2.6.1.119] (K24276)
